Relations of Homo sapiens P2RX7 in Comparative Toxicogenomics Database, through Pathway Commons
This database curates links between chemicals and genes. Its gene-to-gene pairs are inferred by rule, often only because both genes are linked to the same chemical, so the cited papers may not show a direct effect.

P2RX7 catalyses a step that precedes the step catalysed by PTH [PMID 15891005]; VDR [PMID 15883634, 16048257].
P2RX7 changes the state of ALG2 [PMID 18997320]; ALOX5 [PMID 7577949]; ALPP [PMID 16815919]; ANXA5 [PMID 11578147, 16076491]; AOC1 [PMID 12072962]; BID [PMID 19284563]; CALM1 [PMID 1309948, 2457808, 2844759, 5961668, 6122609, 6218823 and 66 more]; CAPN1 [PMID 31398423]; CASR; CDK5R1 [PMID 18242949]; CP [PMID 17242517]; F8 [PMID 11513607]; GABBR1 [PMID 15627515]; GABBR2 [PMID 15627515]; GAST [PMID 9277405]; IL1B [PMID 21320518]; IL2 [PMID 21320518]; ITGB1BP2 [PMID 23184943]; ITIH1 [PMID 16768462]; ITIH2 [PMID 16768462]; MARCO [PMID 18836211]; MGP [PMID 18369157]; MMP2 [PMID 22314268]; MMP9 [PMID 22314268]; OCLN [PMID 11054866].
P2RX7 changes the state of PCDH19 [PMID 18469813]; PRL [PMID 6197504]; PRLR [PMID 6197504]; PTK2 [PMID 10640419, 11054866, 29803841]; RYR1 [PMID 15381065, 15628869]; S100A13 [PMID 16766622]; S100A2 [PMID 17239974]; S100A8 [PMID 17050004]; S100A9 [PMID 17050004]; SELL [PMID 11003599]; SOD1; SUGT1 [PMID 23184943]; TJP1 [PMID 11054866]; TNFAIP6 [PMID 16768462]; TNNC1 [PMID 1309948, 2457808, 2844759, 5961668, 6218823, 8107964 and 51 more]; UMOD [PMID 35263610]; WNT5A [PMID 24658506].
P2RX7 controls expression of ENPP2 [PMID 26072274, 29940203]; IL1B [PMID 29940203].
P2RX7 is affected by (R)-adrenaline [PMID 15459114]; 2,2',4,4'-Tetrabromodiphenyl ether [PMID 23146750]; 2,3,7,8-tetrachlorodibenzodioxine [PMID 21570461, 22298810, 26377647]; 3'-O-(4-Benzoyl)benzoyl ATP [PMID 27466191, 27481062, 29642561]; 4,4'-sulfonyldiphenol [PMID 33916708]; 5'-phosphopyridoxal-6-azobenzene-2,4-disulfonic acid [PMID 31263019]; ATP [PMID 19023039, 21320518, 21638035, 24149798, 30545933, 31504961]; Arsenic [PMID 32525701]; FR900359 [PMID 37730182]; FREE Fe [PMID 20368581]; Iron [PMID 20368581]; Lactic Acid [PMID 30851411]; Resveratrol [PMID 24149798]; S-(1,2-dichlorovinyl)-L-cysteine [PMID 35811015]; aflatoxin B1 [PMID 27153756, 30157460]; all-trans-retinoic acid [PMID 33167477]; avobenzone [PMID 31016361]; benzene [PMID 19162166]; benzo[a]pyrene [PMID 20064835, 20713471, 26657896, 27901495]; berberine [PMID 21320518]; bisphenol A [PMID 33916708]; bisphenol F [PMID 33916708]; calmidazolium [PMID 31263019]; cyclosporin A [PMID 20106945]; lipopolysaccharide [PMID 24149798, 35811015].
P2RX7 is affected by melittin [PMID 22613720]; nickel atom [PMID 23195993]; paracetamol [PMID 29067470]; perfluorononanoic acid [PMID 32588087]; perfluorooctanoic acid [PMID 36326898]; pinostrobin [PMID 37777166]; protein kinase inhibitor [PMID 28003376]; silicon dioxide [PMID 23806026]; silver molecular entity [PMID 29703973]; tris(2-chloroethyl) phosphate [PMID 29143341].